Measured equilibrium constants and enthalpies of enzyme-catalysed reactions
D-fructose 1,6-bisphosphate(aq) = 2 glycerone phosphate(aq)
  Meyerhof O.; Biochem. Z.; 277 77 (1935). Method: spectrophotometry.
  - K' 0.00032, T 273.15 K, pH 7, rating C
  - K' 0.0064, T 313.15 K, pH 7, rating C
  - K' 0.019, T 333.15 K, pH 7, rating C
  - K' 0.0011, T 293.15 K, pH 7, rating C
  - K' 0.00075, T 293.15 K, pH 7, rating C
  - K' 0.00047, T 293.15 K, pH 7, rating C
  - K' 0.00055, T 293.15 K, pH 7, rating C
  - K' 0.00035, T 293.15 K, pH 7, rating C
  - K' 0.00029, T 293.15 K, pH 7, rating C
  - K' 0.0012, T 333.15 K, pH 7, rating C
  - K' 0.00037, T 293.15 K, pH 7, rating C
  - K' 0.00051, T 293.15 K, pH 7, rating C
  - K' 0.0014, T 293.15 K, pH 7, rating C
  - K' 0.002, T 313.15 K, pH 7, rating C
  - K' 0.0025, T 313.15 K, pH 7, rating C
  - K' 0.0056, T 333.15 K, pH 7, rating C
  - K' 0.0082, T 333.15 K, pH 7, rating C
  - K' 0.0014, T 313.15 K, pH 7, rating C
  - K' 0.00014, T 273.15 K, pH 7, rating C
  - K' 0.015, T 333.15 K, pH 7, rating C
  - K' 0.0056, T 313.15 K, pH 7, rating C
  - K' 0.0015, T 293.15 K, pH 7, rating C
  - K' 0.0046, T 333.15 K, pH 7, rating C
  - K' 0.00064, T 293.15 K, pH 7, rating C
  - K' 0.00031, T 293.15 K, pH 7, rating C
  - K' 7.1E-05, T 273.15 K, pH 7, rating C
D-fructose 1,6-bisphosphate(aq) = 2 glycerone phosphate(aq)
  Utter M.F.; Werkman C.H.; J. Bacteriol.; 42 665 (1941). Method: chemical analysis. Buffer: glycine + NaOH.
  - K' 0.000435, T 278.15 K, pH 9, rating B
  - K' 0.00637, T 313.15 K, pH 9, rating B
  - K' 0.00182, T 298.15 K, pH 9, rating B
D-fructose 1,6-bisphosphate(aq) = 2 glycerone phosphate(aq)
  Meyerhof O.; Lohmann K.; Biochem. Z.; 271 89 (1934). Method: spectrophotometry.
  - K' 0.0015, T 293.15 K, pH 7, rating C
  - K' 0.013, T 333.15 K, pH 7, rating C
  - K' 0.022, T 343.15 K, pH 7, rating C
  - K' 0.00018, T 266.15 K, pH 7, rating C
  - K' 0.0003, T 273.15 K, pH 7, rating C
D-fructose 1,6-bisphosphate(aq) = 2 glycerone phosphate(aq)
  Meyerhof O.; Lohmann K.; Biochem. Z.; 275 430 (1935). Method: calorimetry. Buffer: phosphate.
  - T 313.15 K, rating C
  - T 293.15 K, rating C
D-fructose 1,6-bisphosphate(aq) = 2 glycerone phosphate(aq)
  Meyerhof O.; Junowicz-Kocholaty R.; J. Biol. Chem.; 149 71 (1943). Method: chemical analysis and polarimetry.
  - K' 0.002, T 303.15 K, pH 7, rating B
  - K' 0.003, T 313.15 K, pH 7, rating B
  - K' 0.011, T 333.15 K, pH 7, rating B
  - K' 0.0024, T 311.15 K, pH 7, rating B

Thermodynamics of the reactions of fructose-biphosphate aldolase and triose-phosphate isomerase (EC 4.1.2.13&5.3.1.1), NIST TECRDB.